Regulon: CymR regulon
Species: Staphylococcus epidermidis ATCC 12228
Database: RegPrecise 3
Biological process: Cysteine metabolism
Effector: O-acetyl-L-serine; CysK, cysteine synthetase
Regulator family: Rrf2
Regulator locus tag: SE1308
Regulog: CymR - Staphylococcaceae
Regulator type: Transcription factor
Regulation mode: repressor
Size: 21 genes in 10 operons
Method: comparative genomics reconstruction; positions are relative to the first gene's start codon

Regulated operons:
- tcyP. Site: TTATTCTTATTACATATGTCGGAATAC at -56 (score 5.3). Genes: tcyP (SE2354): L-cystine uptake protein tcyP.
- tcyA-tcyB-tcyC. Site: TTATTCCGATTAGAATAATAAGAATAA at -40 (score 6.2). Genes: tcyA (SE1993): L-cystine uptake ABC transporter, L-cystine-binding protein TcyA; tcyB (SE1992): L-cystine uptake ABC transporter, permease protein TcyB; tcyC (SE1991): L-cystine uptake ABC transporter, ATP-binding protein TcyC.
- SA2080. Site: TAAAGTCGAGTGTTAAACTATGAATAA at -65 (score 4.4). Genes: SA2080 (SE1858): putative acyl-CoA dehydrogenase.
- SA1850. Site: AATACCTTAGTATTTATATCGGAAAAG at -35 (score 4.6). Genes: SA1850 (SE1646): putative transporter for thiosulphate.
- metN2-metP2-metQ2. Site: ATATTCAGATAATTTTAATCGGAAATT at -42 (score 5.3). Genes: metN2 (SE2322): methionine ABC transporter paralog, ATP-binding protein MetN2; metP2 (SE2321): methionine ABC transporter paralog, permease protein MetP2; metQ2 (SE2320): methionine ABC transporter paralog, substrate-binding protein MetQ2.
- luxS. Site: TAATTATTACTTATTTTATCGGATTTA at -182 (score 5.6). Genes: luxS (SE1732): S-ribosylhomocysteinase.
- mccA-mccB. Site: TAATTCATATCTGATAAGTAAGAATTA at -96 (score 5.7). Genes: mccA (SE2324): cystathionine beta-synthase; mccB (SE2323): cystathionine gamma-lyase.
- cysK. Site: TATATCCGATAGAAAAACTAAGTATTG at -58 (score 4.8). Genes: cysK (SE2270): cysteine synthase.
- cysJ-cysI-cysG-sirC-ytnM-cysD-cysC. Site: CAAAACATAGTATTCCGATAAGAAATA at -273 (score 4.7). Genes: cysJ (SE2180): sulfite reductase [NADPH] flavoprotein, alpha-component; cysI (SE2179): sulfite reductase (NADPH) hemoprotein, beta-component; cysG (SE2178): uroporphyrin-III C-methyltransferase; sirC (SE2177): Precorrin-2 dehydrogenase; ytnM (SE2176): conserved membrane protein YtnM; cysD (SE2175): sulfate adenylyltransferase; cysC (SE2174): adenylylsulfate kinase.
- cysH. Site: TTATTCTGACAATTCTGATATGTTTTG at -68 (score 5). Genes: cysH (SE2181): phosphoadenosine phosphosulfate reductase.
